A KEGG ortholog group

Reactions catalysed:
G00013 + 2 H2O <=> G00014 + 2 alpha-D-Mannose (R05984)

Pathways:
N-Glycan biosynthesis (map00510)
Various types of N-glycan biosynthesis (map00513)
Metabolic pathways (map01100)

Modules:
N-glycan biosynthesis, complex type (M00075)

Functional classification:
Enzymes > 3. Hydrolases > 3.2  Glycosylases > 3.2.1  Glycosidases, i.e. enzymes that hydrolyse O- and S-glycosyl compounds > 3.2.1.114  mannosyl-oligosaccharide 1,3-1,6-alpha-mannosidase

This ortholog is alpha-mannosidase II.
KEGG ortholog K01231
Symbol: MAN2
EC: 3.2.1.114

Genes in model organisms:
Homo sapiens (human): MAN2A2, MAN2A1
Mus musculus (house mouse): Man2a2, Man2a1
Drosophila melanogaster (fruit fly): alpha-Man-IIa
Caenorhabditis elegans (nematode): aman-2
Arabidopsis thaliana (thale cress): GMII
Rattus norvegicus (rat): Man2a1, Man2a2
Danio rerio (zebrafish): man2a2, man2a1
Oryza sativa japonica (Japanese rice): 4340636

Cross-references:
GO: 0004572

References:
Misago M et al. Molecular cloning and expression of cDNAs encoding human alpha-mannosidase II and a previously unrecognized alpha-mannosidase IIx isozyme. Proc Natl Acad Sci U S A 92:11766-70 (1995) PMID:8524845
